Esyt2, Esyt3 mouse PMID:25486202
GO-CAM causal activity model. Organism: Mus musculus.
Gene products: Esyt2, Esyt3

Activities:
1. activity of Esyt2 [mutant phenotype: PMID 25486202]
   occurs in: embryonic fibroblast [PMID 25486202]
   is causally upstream of or within fibroblast migration [mutant phenotype: PMID 25486202]

2. activity of Esyt3 [mutant phenotype: PMID 25486202]
   occurs in: embryonic fibroblast [PMID 25486202]
   is causally upstream of or within fibroblast migration [mutant phenotype: PMID 25486202]

3. activity of Esyt2 [mutant phenotype: PMID 25486202]
   occurs in: embryonic fibroblast [PMID 25486202]
   is causally upstream of or within response to oxidative stress [mutant phenotype: PMID 25486202]

4. activity of Esyt3 [mutant phenotype: PMID 25486202]
   occurs in: embryonic fibroblast [PMID 25486202]
   is causally upstream of or within response to oxidative stress [mutant phenotype: PMID 25486202]